bupirimate
Homo sapiens, Comparative Toxicogenomics Database, MeSH C071704

Bupirimate results in increased activity of protein:
- NR1I2 (PMID 16565514)
- NR1I3 (PMID 21924250)
